# GlnR regulon

Organism: Leuconostoc mesenteroides subsp. mesenteroides ATCC 8293
Source: RegPrecise 3
Regulator type: Transcription factor
Regulation mode: repressor
Size: 8 genes in 4 operons
Method: comparative genomics reconstruction; positions are relative to the first gene's start codon

Regulated operons:
- nrgA. Site: ATGTAAGAAAAGCTACCAC at -89 (score 5.3). Genes: nrgA (LEUM_0776): Ammonium transporter.
- ansB. Site: GTGTCATAAAACTTAACAA at -81 (score 4.9). Genes: ansB (LEUM_0153): Aspartate ammonia-lyase (EC 4.3.1.1).
- glnR-glnA. Site: ATGTTAGAAAACCTGACAC at -80 (score 5.9). Genes: glnR (LEUM_0716): Nitrogen metabolism transcriptional regulator, MerR family; glnA (LEUM_0717): Glutamine synthetase type I (EC 6.3.1.2).
- gluQ-gluH-gluM-gluP. Site: TTGTTATAAAACCTCACAT at -152 (score 5.6). Genes: gluQ (LEUM_1936): Glutamate ABC transporter, ATP-binding protein; gluH (LEUM_1935): Glutamate ABC transporter, substrate-binding protein; gluM (LEUM_1934): Glutamate ABC transporter, permease protein 1; gluP (LEUM_1933): Glutamate ABC transporter, permease protein 2.

Biological process: Nitrogen assimilation
Effector: Phosphorylated NtrB, signal histidine kinase
Regulator family: MerR
Regulator locus tag: LEUM_0716
Regulog: GlnR - Lactobacillaceae
